Kinetic measurements of one enzymatic reaction
Acinetobacter baumannii: laccase (EC 1.10.3.2), D0C997. Source: Multicopper oxidase of Acinetobacter baumannii: Assessing its role in metal homeostasis, stress management and virulence (PMID 32169492).
  forward direction; cofactor Cu2+; rate law Michaelis-Menten; recombinant; pH 6, 50 °C; kcat 14 s^-1, Vmax 0.000195 mol s^-1 g^-1, concentration(unknown compound) 0.4 mg/ml, Km(Catechol) 0.00088 M, concentration(Cu2+) 5e-05 M, kcat/Km(Catechol) 1e+04 M^-1 s^-1
Agaricus bisporus: laccase (EC 1.10.3.2). Source: Comparison of different microbial laccases as tools for industrial uses (PMID 26844639).
  forward direction; tissue fruit body; rate law Michaelis-Menten; pH 5, 25 °C; Vmax 0.0001833 ± 3e-05 mol s^-1 g^-1, Km(Catechol) 0.0089 ± 0.0008 M, concentration(Catechol) 2e-06 to 0.05 M, Vmax/Km(Catechol) 0.02 ± 0.003333 l g^-1 s^-1
Bacillus licheniformis: laccase (EC 1.10.3.2), cotA (H8WGE4). Source: Comparison of different microbial laccases as tools for industrial uses (PMID 26844639).
  forward direction; cofactor Cu2+; rate law Michaelis-Menten; recombinant; pH 5, 25 °C; Vmax 6.5e-05 ± 3.333e-06 mol s^-1 g^-1, Vmax/Km(Catechol) 0.035 ± 0.008333 l g^-1 s^-1, concentration(Catechol) 2e-06 to 0.05 M, Km(Catechol) 0.00187 ± 0.000351 M
Marinomonas mediterranea: laccase (EC 1.10.3.2), ppoA (Q9KJB8). Source: Comparison of different microbial laccases as tools for industrial uses (PMID 26844639).
  forward direction; rate law Michaelis-Menten; pH 5, 25 °C; Km(Catechol) 1.12e-05 ± 3.7e-06 M, Vmax/Km(Catechol) 4.833 ± 1.167 l g^-1 s^-1, concentration(Catechol) 2e-06 to 0.05 M, Vmax 5.333e-05 ± 3.333e-06 mol s^-1 g^-1
Pleurotus ostreatus: laccase (EC 1.10.3.2). Source: Comparison of different microbial laccases as tools for industrial uses (PMID 26844639).
  forward direction; rate law Michaelis-Menten; pH 5, 25 °C; Vmax/Km(Catechol) 0.05833 ± 0.01333 l g^-1 s^-1, Vmax 4.5e-05 ± 1.667e-06 mol s^-1 g^-1, Km(Catechol) 0.00077 ± 0.000174 M, concentration(Catechol) 2e-06 to 0.05 M
Pycnoporus coccineus: catechol oxidase (EC 1.10.3.1). Source: A thermostable laccase from Streptomyces lavendulae REN-7: purification, characterization, nucleotide sequence, and expression (PMID 14586105).
  forward direction; rate law Michaelis-Menten; pH 4.5, 30 °C; Km(Catechol) 0.001 M, kcat 103 s^-1, kcat/Km(Catechol) 1.03e+05 M^-1 s^-1
Rheinheimera sp.: laccase (EC 1.10.3.2), A0A3G8G7Z6. Source: Functional substitution of domain 3 (T1 copper center) of a novel laccase with Cu ions (PMID 30465829).
  forward direction; cofactor Cu2+; rate law Michaelis-Menten; recombinant; pH 7, 55 °C; kcat/Km(Catechol) 4.4e+05 M^-1 s^-1, Vmax 0.000415 ± 1e-05 M s^-1 g^-1, Km(Catechol) 6.38e-05 ± 2.7e-06 M, kcat 28.47 ± 0.4 s^-1
  forward direction; cofactor Cu2+
Streptomyces lavendulae: catechol oxidase (EC 1.10.3.1), Q8GB87. Source: A thermostable laccase from Streptomyces lavendulae REN-7: purification, characterization, nucleotide sequence, and expression (PMID 14586105).
  forward direction; tissue mycelium; rate law Michaelis-Menten; pH 4.5, 30 °C; kcat/Km(Catechol) 2.53e+05 M^-1 s^-1, kcat 10.9 s^-1, Km(Catechol) 4.3e-05 M
Thermothelomyces thermophilus: laccase (EC 1.10.3.2). Source: Comparison of different microbial laccases as tools for industrial uses (PMID 26844639).
  forward direction; rate law Michaelis-Menten; recombinant; pH 5, 25 °C; Vmax/Km(Catechol) 0.03833 ± 0.005 l g^-1 s^-1, Vmax 9.5e-05 ± 6.667e-06 mol s^-1 g^-1, concentration(Catechol) 2e-06 to 0.05 M, Km(Catechol) 0.00248 ± 0.000207 M
Thermus thermophilus: laccase (EC 1.10.3.2), D2KMW3. Source: Expression, refolding, and characterization of a small laccase from Thermus thermophilus HJ6 (PMID 26073095).
  forward direction; cofactor Cu2+; rate law Michaelis-Menten; recombinant; pH 4.5, 75 °C; Km(Catechol) 0.00083 M, kcat 3.06 s^-1, kcat/Km(Catechol) 3680 M^-1 s^-1
Thielavia sp.: laccase (EC 1.10.3.2). Source: Comparison of different microbial laccases as tools for industrial uses (PMID 26844639).
  forward direction; rate law Michaelis-Menten; pH 5, 25 °C; Km(Catechol) 0.00201 ± 0.000108 M, Vmax 4.667e-05 ± 8.333e-07 mol s^-1 g^-1, concentration(Catechol) 2e-06 to 0.05 M, Vmax/Km(Catechol) 0.02333 ± 0.001 l g^-1 s^-1
Trametes hirsuta: laccase (EC 1.10.3.2), Lac (B2L9C1). Source: Purification and characterization of the constitutive form of laccase from the basidiomycete Coriolus hirsutus and effect of inducers on laccase synthesis (PMID 9693088).
  forward direction; rate law Michaelis-Menten; pH 4.9, 25 °C; concentration(O2) 0.00026 M, concentration(unknown compound) 2.5e-07 M, Km(Catechol) 0.0001456 M, kcat/Km(Catechol) 2.77e+06 M^-1 s^-1, kcat 403.3 s^-1
Trametes polyzona: laccase (EC 1.10.3.2). Source: Substrate specificity of a new laccase from Trametes polyzona WRF03 (PMID 33537494).
  forward direction; rate law Michaelis-Menten; pH 4.5, 30 °C; kcat/Km(Catechol) 0.35 M^-1 s^-1, kcat 49.57 s^-1, Km(Catechol) 0.0001425 M, Vmax 7.51e-07 mol/s
Trametes sp.: laccase (EC 1.10.3.2). Source: Comparison of different microbial laccases as tools for industrial uses (PMID 26844639).
  forward direction; rate law Michaelis-Menten; pH 5, 25 °C; Km(Catechol) 0.000491 ± 4.5e-05 M, Vmax 5e-07 ± 1.667e-08 mol s^-1 g^-1, Vmax/Km(Catechol) 0.01667 ± 0.005 l g^-1 s^-1, concentration(Catechol) 2e-06 to 0.05 M
Trametes versicolor: laccase (EC 1.10.3.2). Source: Comparison of different microbial laccases as tools for industrial uses (PMID 26844639).
  forward direction; rate law Michaelis-Menten; pH 5, 25 °C; Vmax/Km(Catechol) 0.1383 ± 0.02167 l g^-1 s^-1, concentration(Catechol) 2e-06 to 0.05 M, Km(Catechol) 0.00041 ± 5.3e-05 M, Vmax 5.667e-05 ± 1.667e-06 mol s^-1 g^-1
  forward direction; rate law Michaelis-Menten; pH 5, 25 °C; concentration(Catechol) 2e-06 to 0.05 M, Vmax/Km(Catechol) 0.07 ± 0.006667 l g^-1 s^-1, Km(Catechol) 0.000334 ± 3.4e-05 M, Vmax 2.333e-05 ± 5e-07 mol s^-1 g^-1
basidiomycete PM1: laccase (EC 1.10.3.2), Q12571. Source: Comparison of different microbial laccases as tools for industrial uses (PMID 26844639).
  forward direction; cofactor Cu2+; rate law Michaelis-Menten; recombinant; pH 5, 25 °C; concentration(Catechol) 2e-06 to 0.05 M, Vmax/Km(Catechol) 0.006667 ± 0.001667 l g^-1 s^-1, Km(Catechol) 0.0024 ± 0.000237 M, Vmax 1.483e-05 ± 3.333e-07 mol s^-1 g^-1
unknown prokaryotic organism: laccase (EC 1.10.3.2), A0A0H4CVT8. Source: Characterization of a Novel, Cold-Adapted, and Thermostable Laccase-Like Enzyme With High Tolerance for Organic Solvents and Salt and Potent Dye Decolorization Ability, Derived From a Marine Metagenomic Library (PMID 30568647).
  forward direction; cofactor Cu2+; rate law Michaelis-Menten; recombinant; pH 7, 60 °C; kcat/Km(Catechol) 2.8e+04 M^-1 s^-1, specific enz. activity 0.0001768 mol s^-1 g^-1, Km(Catechol) 0.000507 M, kcat 13.99 s^-1
unknown prokaryotic organism: laccase (EC 1.10.3.2), C9E886. Source: Molecular cloning and characterization of a novel metagenome-derived multicopper oxidase with alkaline laccase activity and highly soluble expression (PMID 20358193).
  forward direction; cofactor Cu2+; rate law Michaelis-Menten; recombinant; pH 7.5, 55 °C; kcat/Km(Catechol) 6.2e+04 M^-1 s^-1, Km(Catechol) 7e-05 M, concentration(Cu2+) 0.001 M, kcat 4.36 s^-1
unknown prokaryotic organism: laccase (EC 1.10.3.2), G8IJH7. Source: A new marine bacterial laccase with chloride-enhancing, alkaline-dependent activity and dye decolorization ability (PMID 22377476).
  forward direction; cofactor Cu2+; recombinant; pH 7.5, 45 °C; concentration(Cu2+) 1e-05 M, kcat 60.19 s^-1, Km(Catechol) 0.000226 M, kcat/Km(Catechol) 2.66e+05 M^-1 s^-1

Reaction: O2 + Catechol <-> 2 H2O + Oxidized donor (SABIO-RK)